HBr (cpd00966) in ModelSEED biochemistry

formula Br, charge -1, mass 80.0; SMILES [Br-]; InChIKey CPELXLSAUQHCOX-UHFFFAOYSA-M

Synonyms: BROMIDE ION; Br(-); Br-; Bromide; Hydrobromic acid; bromide; bromide ion; bromide(1-)

KEGG C01324, C13645; MetaCyc BR-, CPD-12287; ChEBI 15858

Formed in:
- 2 H+ + Tetrabromobisphenol A <=> HBr + Tribromobisphenol A (rxn04685, EC 1.97.1.-)
- H+ + Tribromobisphenol A <=> HBr + Dibromobisphenol A (rxn04686, EC 1.97.1.-)
- H+ + Dibromobisphenol A <=> HBr + Monobromobisphenol A (rxn04687, EC 1.97.1.-)
- H+ + Monobromobisphenol A <=> HBr + Bisphenol A (rxn04688, EC 1.97.1.-)
- NADPH + O2 + 1,2-Dibromoethane => H2O + NADP + HBr + 2-Bromoacetaldehyde (rxn04915, EC 1.14.14.1)
- GSH + 1,2-Dibromoethane <=> H+ + 2 HBr + Glutathione episulfonium ion (rxn04916, EC 2.5.1.18)
- GSH + 2-Bromoacetaldehyde <=> H+ + HBr + S-(Formylmethyl)glutathione (rxn04919, EC 2.5.1.18)
- NADH + 2-Bromomaleylacetate <=> NAD + HBr + Maleylacetate (rxn07595, EC 1.3.1.32)
- NADH + O2 + H+ + 2-bromobenzoate => NAD + CO2 + Catechol + HBr (rxn20917, EC 1.14.12.13)
- GSH + bromoacetate <=> H+ + HBr + 2-S-Glutathionyl acetate (rxn26429)
- Mycothiol + mBBr <=> H+ + HBr + MSmB (rxn26531)
- O2 + 2 H+ + 4 Reduced-ferredoxins + 2 3,5-dibromobenzene-1,2-diol <=> 2 H2O + HBr + 4 Oxidized-ferredoxins + 3-bromo-5-(3,5-dibromo-2-hydroxyphenoxy)benzene-1,2-diol (rxn41808)
- pentabromopseudilin <=> H+ + HBr + 2,3,5,7-tetrabromobenzofuro[3,2-b]pyrrole (rxn41884)
- GSH + 2-bromo-3-(4-nitrophenyl)propanoate <=> H+ + HBr + 2-(glutathion-S-yl)-3-(4-nitrophenyl)propanoate (rxn41910)
- H+ + 2,4-dibromo-6-(2,4-dibromo-6-hydroxyphenoxy)phenol <=> HBr + 3,6,8-tribromooxanthren-1-ol (rxn42387)
- O2 + 2 H+ + 4 Reduced-ferredoxins + 2 3,5-dibromobenzene-1,2-diol <=> 2 H2O + HBr + 4 Oxidized-ferredoxins + 5-bromo-3-(3,5-dibromo-2-hydroxyphenoxy)benzene-1,2-diol (rxn43083)
- O2 + 5 H+ + 2 2,4,6-Tribromophenol + 4 Reduced-ferredoxins <=> 2 H2O + HBr + 4 Oxidized-ferredoxins + 2,6-dibromo-4-(2,4,6-tribromophenoxy)phenol (rxn43272)
- O2 + 3 H+ + 2 2,4-Dibromophenol + 4 Reduced-ferredoxins <=> 2 H2O + HBr + 4 Oxidized-ferredoxins + 2-bromo-4-(2,4-dibromophenoxy)phenol (rxn44442)
- O2 + 2 H+ + 4 Reduced-ferredoxins + 2 3,5-dibromobenzene-1,2-diol <=> 2 H2O + HBr + 4 Oxidized-ferredoxins + 5-bromo-3-(2,4-dibromo-6-hydroxyphenoxy)benzene-1,2-diol (rxn45596)
- O2 + 3 H+ + 2 2,4-Dibromophenol + 4 Reduced-ferredoxins <=> 2 H2O + HBr + 4 Oxidized-ferredoxins + 4',4,6-tribromo-2,2-biphenol (rxn46709)
- O2 + 3 H+ + 4 Reduced-ferredoxins + 2 3,5-dibromobenzene-1,2-diol <=> 2 H2O + HBr + 4 Oxidized-ferredoxins + 3-bromo-5-(2,4-dibromo-6-hydroxyphenoxy)benzene-1,2-diol (rxn47307)
- hypobromite + (5R)-5-hydroxy-L-lysyl-[collagen] + L-methionyl-[collagen] <=> H2O + H+ + HBr + [collagen]-(5R)-5-hydroxy-L-lysyl-N-S-L-methionyl-[collagen] (rxn55998)
- hypobromite + L-lysyl-[collagen] + L-methionyl-[collagen] <=> H2O + H+ + HBr + [collagen]-L-lysyl-N-S-L-methionyl-[collagen] (rxn56001)
Consumed in:
- Formaldehyde + 2 H+ + Cl- + HBr => H2O + Bromochloromethane (rxn02515, EC 3.8.1.1)
- H2O2 + 2 H+ + HBr + RH <=> 2 H2O + RBr (rxn16347, EC 1.11.1.18)
- S-Adenosyl-L-methionine + HBr <=> S-Adenosyl-homocysteine + Methyl bromide (rxn21592, EC 2.1.1.165)
- H2O2 + 2 H+ + HBr + RH <=> 2 H2O + Bromide (rxn21640, EC 1.11.1.18)
- H2O2 + 2 H+ + HBr + RH <=> 2 H2O + Bromide (rxn40657, EC 1.11.1.18)
- O2 + H+ + HBr + FADH2 + Bmp1-monobromopyrrole-2-carboxylate <=> 2 H2O + FAD + Bmp1-dibromopyrrole-2-carboxylate (rxn40968)
- NADPH + O2 + 3 H+ + HBr + 3-bromo-4-hydroxybenzoate => 2 H2O + NADP + CO2 + 2,4-Dibromophenol (rxn40969)
- 2 NADPH + 2 O2 + 5 H+ + Protocatechuate + 2 HBr => 4 H2O + 2 NADP + CO2 + 3,5-dibromobenzene-1,2-diol (rxn41482, EC 1.14.19.55)
- 2 NADPH + 2 O2 + 5 H+ + 4-Hydroxybenzoate + 2 HBr => 4 H2O + 2 NADP + CO2 + 2,4-Dibromophenol (rxn41625)
- NADPH + O2 + 3 H+ + HBr + 3-bromo-4,5-dihydroxybenzoate => 2 H2O + NADP + CO2 + 3,5-dibromobenzene-1,2-diol (rxn42702)
- O2 + H+ + HBr + FADH2 + Bmp1-dibromopyrrole-2-carboxylate <=> 2 H2O + FAD + Bmp1-tribromopyrrole-2-carboxylate (rxn43226)
- O2 + H+ + HBr + FADH2 + Bmp1-pyrrole-2-carboxylate <=> 2 H2O + FAD + Bmp1-monobromopyrrole-2-carboxylate (rxn45851)
- 3 O2 + 3 H+ + 3 HBr + 3 FADH2 + Bmp1-pyrrole-2-carboxylate <=> 6 H2O + 3 FAD + Bmp1-tribromopyrrole-2-carboxylate (rxn47162, EC 1.14.19.57)
- NADPH + O2 + 2 H+ + 4-Hydroxybenzoate + HBr => 2 H2O + NADP + 3-bromo-4-hydroxybenzoate (rxn47165)
- NADPH + O2 + 2 H+ + Protocatechuate + HBr => 2 H2O + NADP + 3-bromo-4,5-dihydroxybenzoate (rxn48186)
- NADPH + O2 + H+ + HBr + 2,4-Dibromophenol => 2 H2O + NADP + 2,4,6-Tribromophenol (rxn48302)
- 3 O2 + 3 HBr + 3 FADH2 + (1H-pyrrole-2-carbonyl)-[peptidyl-carrier protein] <=> 6 H2O + 3 FAD + (3,4,5-tribromo-1H-pyrrole-2-carbonyl)-[peptidyl-carrier protein] (rxn54102)
- O2 + HBr + FADH2 + (1H-pyrrole-2-carbonyl)-[peptidyl-carrier protein] <=> 2 H2O + FAD + (5-bromo-1H-pyrrole-2-carbonyl)-[peptidyl-carrier protein] (rxn54103)
- O2 + HBr + FADH2 + (5-bromo-1H-pyrrole-2-carbonyl)-[peptidyl-carrier protein] <=> 2 H2O + FAD + (4,5-dibromo-1H-pyrrole-2-carbonyl)-[peptidyl-carrier protein] (rxn54104)
- O2 + HBr + FADH2 + (4,5-dibromo-1H-pyrrole-2-carbonyl)-[peptidyl-carrier protein] <=> 2 H2O + FAD + (3,4,5-tribromo-1H-pyrrole-2-carbonyl)-[peptidyl-carrier protein] (rxn54105)
- FAD + H+ + HBr + (+)-premalbrancheamide <=> FADH2 + (+)-malbrancheamide C (rxn55242)
- FAD + H+ + HBr + (+)-premalbrancheamide <=> FADH2 + (+)-isomalbrancheamide C (rxn55314)
- FAD + H+ + HBr + (+)-malbrancheamide B <=> FADH2 + (+)-malbrancheamide D (rxn55315)
- FAD + H+ + HBr + (+)-isomalbrancheamide B <=> FADH2 + (+)-isomalbrancheamide D (rxn55316)
- H2O2 + H+ + HBr <=> H2O + hypobromite (rxn55999)
- O2 + H+ + HBr + FADH2 + melleolide F => 2 H2O + FAD + 6'-bromomelleolide F (rxn56253)
- H2O2 + H+ + HBr + L-tyrosyl-[protein] <=> 2 H2O + 3-bromo-L-tyrosyl-[protein] (rxn56697)
- NADP + L-Tyrosine + HBr <=> NADPH + 3-bromo-L-tyrosine (rxn56900)
- H2O2 + H+ + HBr + indol-3-yl sulfate => 2 H2O + 6-bromoindoxyl sulfate (rxn60557)